Relations of Homo sapiens LOX in HumanCyc, through Pathway Commons
These relations were computed from reaction records, so a cited paper may support only one of the underlying steps.

LOX catalyses a step that follows the step catalysed by ABHD14B [PMID 31478652]; PARK7 [PMID 25416785].
LOX catalyses a step that precedes the step catalysed by CAT [PMID 10666617, 12872997]; CPS1 [PMID 6249820, 7248316]; EPX; GLUL [PMID 8551033, 9359847]; GMPR; GMPR2; GNPDA1; GNPDA2; GPX1 [PMID 5549561, 8204670]; GPX2 [PMID 8428933]; GPX3 [PMID 41816, 3619451, 3668526, 3693360, 5246001, 9639555 and 2 more]; GPX5 [PMID 41816, 3619451, 3693360, 5246001, 9639555, 18936159 and 1 more]; GPX6 [PMID 41816, 3619451, 3693360, 5246001, 9639555, 18936159 and 1 more]; GPX7 [PMID 22157330]; GPX8; LPO [PMID 41816, 265188, 348097, 352945, 396883, 3349029 and 19 more]; PRDX1; PRDX2; PXDN [PMID 41816, 5246001, 15951440, 19729652, 22842973, 22976969 and 2 more]; PXDNL; TPO [PMID 41816, 67547, 1722671, 5246001].
LOX controls production of ammonium; hydrogen peroxide [PMID 41816, 5246001].